7,8-dihydroneopterin triphosphate biosynthesis in Streptococcus pneumoniae (strain ATCC BAA-255 / R6)

Class: Cofactor biosynthesis

Sub-pathway: 7,8-dihydroneopterin triphosphate from GTP
Step 1 of 1: GTP cyclohydrolase 1, gene folE (spr0268), UniProt P59656, EC 3.5.4.16
  GTP + H2O = 7,8-dihydroneopterin 3'-triphosphate + formate + H(+) [RHEA:17473]
